Pathway figure: Dose-Related Urinary Metabolic Alterations of a Combination of Quercetin and Resveratrol-Treated High-Fat Diet Fed Rats
Paper: Dose-Related Urinary Metabolic Alterations of a Combination of Quercetin and Resveratrol-Treated High-Fat Diet Fed Rats. Tongxi Zhuang, et al. Front Pharmacol. 2021;12:655563. PMC8085560, F8

Caption: Diagram of metabolic pathway interaction network. The pathway analysis was performed with Kyoto Encyclopedia of Genes and Genomes (KEGG) database (http://www.kegg.jp/kegg) and the picture was generated by Cytoscape. The bigger node represents more pathways connection. Red nodes represent pathway impact factors greater than 0.1 (Pathway impact >0.1), green nodes represent pathway impact factors greater than 0.05 (Pathway impact >0.05), and pink nodes represent pathway impact factors less than 0.05 (Pathway impact <0.05).
